FCHO1 (FCH domain only 1)
Signalling relations curated in SPIKE. Organism: Homo sapiens.

Interacts with: ZBTB16 (IP) [PMID 16169070]